Pathway figure: Neural Regulation of Lacrimal Gland Secretory Processes: Relevance in Dry Eye Diseases
Paper: Neural Regulation of Lacrimal Gland Secretory Processes: Relevance in Dry Eye Diseases. Darlene A. Dartt. Prog Retin Eye Res. ;28(3):155-177. PMC3652637, F9
Automatic matches of the figure's words to Homo sapiens gene names (unchecked): VIP, CPAMD8, ADCY1, ADCY2, ADCY3, ADCY4, ADCY5, ADCY6, ADCY7, ADCY8, ADCY9, ADCY10, ATP8A2, APRT, MFAP1, PRKAR1A, PRKAR1B, PRKAR2A, PRKAR2B, PRKACA, PRKACB, PRKACG, ALDH7A1, PDE2A, PDE9A, PDE10A, PDE11A, PDE1A, PDE1B, PDE1C, PDE3A, PDE3B, PDE4A, PDE4B, PDE4C, PDE4D, PDE6A, PDE6B, PDE6C, PDE7A, PDE7B, PDE8A, PDE8B

Caption: VIP released from parasympathetic nerves binds to its receptors (VIPACR1 and II) and activates adenylyl cyclase (AC) to produce increase cellular levels of cAMP. cAMP activates protein kinase A (PKA) that stimulates protein secretion. Gαs- stimulatory guanine nucleotide-binding protein α subunit.
